Collagen type IX trimer
Organism: Homo sapiens
Complex Portal accession: CPX-1748
Also called: Type IX collagen
Assembly: Heterotrimer.

Nonfibrillar collagen (FACIT) that associate to form a structure that links glycosaminoglycans to type II collagen fibrils. The molecules contain three functional regions. One region comprises one or two triple helical domains and serves for the interaction and adhesion of these molecules to the fibrils. A second region, comprising another triple helical domain, serves as a rigid arm that projects out of the fibril and a third region, which does not include triple helices and may serve for interaction with other matrix elements or with cells. The various triple helical domains are separated by short nontriple helical domains (NC domains). Type IX collagen is found in ECMs containing type II collagen as their main fibril-forming structure, such as hyaline cartilage and the vitreous body of the eye.

Properties: Triple-helices consisting of about 1000 amino acids per chain forming a coiled coil structure. Each polypeptide forms a left-handed helix in which every third residue, glycine, comes into the centre of the superhelix.

Gene Ontology: collagen type IX trimer (GO:0005594); zinc ion binding (GO:0008270); extracellular matrix structural constituent conferring tensile strength (GO:0030020)

Components:
- COL9A1 (Collagen alpha-1(IX) chain, UniProt P20849), 1 copy
- COL9A3 (Collagen alpha-3(IX) chain, UniProt Q14050), 1 copy
- COL9A2 (Collagen alpha-2(IX) chain, UniProt Q14055), 1 copy

Reactome: R-HSA-375076
Evidence: physical interaction evidence used in manual assertion (ECO:0000353); wwpdb:5CTD
References: PMID 1916105, PMID 17876790, PMID 27897211